NCF1: innate immunity interactions
Curated in InnateDB. Organism: Homo sapiens.

- Complex of 3 interactors (physical association). anti bait coimmunoprecipitation, neutrophil, PMID 12913107
- Complex of 3 interactors (physical interaction). anti tag coimmunoprecipitation, umbilical vein endothelial cell line, PMID 12855698
- Complex of 5 interactors (physical association). anti bait coimmunoprecipitation, neutrophil, PMID 12913107
- NCF1 interacts with NCF2 (physical association). two hybrid, PMID 8676437; pull down, mature neutrophil, peripheral blood cell, PMID 8760383; affinity chromatography technology, PMID 16782902; pull down, PMID 19129478; anti bait coimmunoprecipitation, PMID 16782902; anti tag coimmunoprecipitation, PMID 16782902; two hybrid, PMID 16297854; anti bait coimmunoprecipitation, PMID 16297854
- NCF1 physically interacts with IRAK4 (physical interaction). coimmunoprecipitation, neutrophil, peripheral blood mononuclear cell, PMID 17217339
- PAK1 interacts with NCF1 (physical association). anti tag coimmunoprecipitation, umbilical vein endothelial cell line, PMID 12855698; unspecified method, PMID 15225553
- Phosphorylation of NCF1 by AKT1 (phosphorylation reaction; AKT1 as enzyme, NCF1 as enzyme target). in-gel kinase assay, PMID 12734380; protein kinase assay, PMID 12734380
- Phosphorylation of NCF1 by PAK1 (phosphorylation; PAK1 as enzyme, NCF1 as enzyme target). protein kinase assay, PMID 7618083; protein kinase assay, PMID 16099876
- Phosphorylation of NCF1 by PRKCZ (phosphorylation reaction; PRKCZ as enzyme, NCF1 as enzyme target). protein kinase assay, PMID 11145703
- TRAF4 interacts with NCF1 (physical association). anti tag coimmunoprecipitation, kidney cell line, PMID 16052631; two hybrid, PMID 16052631; two hybrid, PMID 12023963
- WBP11 physically interacts with NCF1 (physical interaction). gst pull down, B cell, B-lymphocyte cell line, PMID 11375989